3 reactions in ModelSEED biochemistry, ordered through shared intermediates.

1. Charged-LEU-tRNAs + General-Protein-Substrates <=> L-leucyl-protein + tRNA-Holder
  leucyltransferase, rxn20030; EC 2.3.2.6
2. Charged-LEU-tRNAs + Protein-N-terminal-L-Arginine <=> LEU-tRNAs + L-leucyl-L-arginyl-Protein
  unnamed reaction, rxn40583; EC 2.3.2.6
3. Charged-LEU-tRNAs + Protein-N-terminal-L-Lysine <=> LEU-tRNAs + L-leucyl-L-lysyl-Protein
  unnamed reaction, rxn46385

Name of this MetaCyc pathway: N-end rule pathway I (prokaryotic)
Classes: Protein Modification; Macromolecule Modification; Metabolic Clusters